HSD17B4, hydroxysteroid (17-beta) dehydrogenase 4 (Macaca mulatta)

Lipid-related gene in the LIPID MAPS Proteome Database (LMP014235). Gene ID 698369.

Alternate names: hydroxysteroid (17-beta) dehydrogenase 4;
Map Location: chromosome:6